Organism: Homo sapiens
Source: miRTarBase
Content: experimentally tested microRNA to target interactions; genes are those of the organism named

Weak evidence from HITS-CLIP, PMID 19536157 (2):
PRRC1, IL6ST

Weak evidence from HITS-CLIP, PMID 23706177 (1):
- ZNF584 (zinc finger protein 584)

Weak evidence from HITS-CLIP, PMID 23824327 (1):
- CSRNP3 (cysteine and serine rich nuclear protein 3)

Weak evidence from HITS-CLIP, PMID 27418678 (6):
ABHD5 BRI3BP EPS8 RAB11FIP4 SLC2A11 TRIM13

Weak evidence from PAR-CLIP, PMID 20371350 (9):
ZYG11B, TUBD1, ZNF689, CSRP3, MRPS18B, ZSWIM1, E2F6, KRT33B, ZNF749

Weak evidence from PAR-CLIP, PMID 21572407 (18):
RAD18, COLEC12, SLC35E2B, CCNT2, MBD4, CDKN1A, TRUB1, RIMOC1, SAR1A, C19orf47, PARP1, MED10, TSC22D2, MCC, TOR1AIP2, ASPNAT, ELMOD2, HAND1

Weak evidence from PAR-CLIP, PMID 22012620 (3):
- NONO (non-POU domain containing octamer binding)
- DNAL1 (dynein axonemal light chain 1)
- CUL3 (cullin 3)

Weak evidence from PAR-CLIP, PMID 22100165 (3):
- VPS50 (VPS50 subunit of EARP/GARPII complex)
- RMP64 (ribonuclease MRP subunit p64)
- SH3GLB1 (SH3 domain containing GRB2 like, endophilin B1)

Weak evidence from PAR-CLIP, PMID 23446348 (16):
- TMEM192 (transmembrane protein 192)
- PAFAH1B2 (platelet activating factor acetylhydrolase 1b catalytic subunit 2)
- TPD52 (tumor protein D52)
- TRPV2 (transient receptor potential cation channel subfamily V member 2)
- YWHAZ (tyrosine 3-monooxygenase/tryptophan 5-monooxygenase activation protein zeta)
- RPL7 (ribosomal protein L7)
- NFIB (nuclear factor I B)
- GDPD1 (glycerophosphodiester phosphodiesterase domain containing 1)
- ZNF519 (zinc finger protein 519)
- ZBTB6 (zinc finger and BTB domain containing 6)
- ESPL1 (extra spindle pole bodies like 1, separase)
- AK4 (adenylate kinase 4)
- NDUFA12 (NADH:ubiquinone oxidoreductase subunit A12)
- SLC16A10 (solute carrier family 16 member 10)
- YOD1 (YOD1 deubiquitinase)
- FXR1 (FMR1 autosomal homolog 1)

Weak evidence from PAR-CLIP, PMID 23592263 (35):
CSRP2, ZNF587, HRK, PLAGL2, PDP2, HSPA5, ICOSLG, IFNLR1, FAM217B, RABL2B, METTL1, DYNLL1, AHCYL2, MTRF1L, CRY2, OPA3, YAE1, KREMEN1, RHOBTB3, LRRC58, VGLL4, EIF4G2, IFRD1, YBX1, DDX19B,
TDRKH, FIGN, TMED5, RABL2A, SLC16A1, TNFAIP1, LNPEP, WASL, BZW1, MANBAL

Weak evidence from PAR-CLIP, PMID 24398324 (9):
- BTG2 (BTG anti-proliferation factor 2)
- CEP135 (centrosomal protein 135)
- CLDN12 (claudin 12)
- MDM4 (MDM4 regulator of p53)
- MFSD8 (major facilitator superfamily domain containing 8)
- MTUS1 (microtubule associated scaffold protein 1)
- SDR42E1 (short chain dehydrogenase/reductase family 42E, member 1)
- SMARCAD1 (SNF2 related chromatin remodeling ATPase with DExD box 1)
- TMBIM6 (transmembrane BAX inhibitor motif containing 6)

Weak evidence from PAR-CLIP, PMID 26701625 (5):
- ADGRL1 (adhesion G protein-coupled receptor L1)
- C1orf115 (chromosome 1 open reading frame 115)
- PABPN1 (poly(A) binding protein nuclear 1)
- PLEKHG5 (pleckstrin homology and RhoGEF domain containing G5)
- POLL (DNA polymerase lambda)

Weak evidence from PAR-CLIP, PMID 27292025 (3):
- SERPINA1 (serpin family A member 1)
- STX3 (syntaxin 3)
- ZNF512B (zinc finger protein 512B)

microRNA: hsa-miR-4650-3p
